Candidate Homo sapiens genes, from OCR of the figure and alias matching: CASP12, CASP3, BAX, ATF6, TRAF2, INA, CA1

Caption: SPN model of Wnt/ for ARVC, this SPN shows the overload in cytoplasm and ER stress activates the apoptotic pathway by (IRE1, ASK, TRAF2, JNK to inhibit the Bcl2) which further leads to mitochondrial apoptosis through activation of caspases and mCalpain
Paper: Petri Net modelling approach for analysing the behaviour of  Wnt/    ‐catenin  and  Wnt/  Ca2+  signalling pathways in arrhythmogenic right ventricular cardiomyopathy. Nazia Azim, et al. IET Syst Biol. 2020 Dec;14(6):350-367. PMC8687399, F10
Pathway figure: Petri Net modelling approach for analysing the behaviour of  Wnt/    ‐catenin  and  Wnt/  Ca2+  signalling pathways in arrhythmogenic right ventricular cardiomyopathy
